Toluene degradation

ModelSEED model template for Gram-negative bacteria, version 7. Each reaction is followed by the functional roles that bring it into a model.

H2O + NAD + p-Hydroxybenzaldehyde <=> NADH + 2 H+ + 4-Hydroxybenzoate (rxn00957; conditional)
H2O + NADP + p-Hydroxybenzaldehyde <=> NADPH + 2 H+ + 4-Hydroxybenzoate (rxn00958; conditional)
NAD + Phenylcarbinol <=> NADH + H+ + Benzaldehyde (rxn01293; conditional)
H2O + NAD + Benzaldehyde <=> NADH + 2 H+ + Benzoate (rxn01032; conditional)
4-Methylmuconolactone <=> 3-Methylmuconolactone (rxn03109; conditional)
NADH + O2 + H+ + Tosylate => H2O + NAD + 4-Sulfobenzyl alcohol (rxn03593; conditional)
NAD + 4-Sulfobenzyl alcohol <=> NADH + H+ + 4-Sulfobenzaldehyde (rxn03583; conditional)
H2O + NAD + 4-Sulfobenzaldehyde <=> NADH + 2 H+ + 4-Sulfobenzoate (rxn03584; conditional)
NADH + O2 + H+ + 4-Sulfobenzoate => NAD + Sulfite + Protocatechuate (rxn01197; conditional)
NADH + O2 + H+ + Tosylate => NAD + Sulfite + 4-Methylcatechol (rxn03606; conditional)
O2 + 4-Methylcatechol => 2 H+ + 3-Methyl-cis,cis-muconate (rxn03611; conditional)
4-Methylmuconolactone <=> H+ + 3-Methyl-cis,cis-muconate (rxn03612; conditional)
H2O + E-Phenylitaconyl-CoA <=> (Hydroxymethylphenyl)succinyl-CoA (rxn03878; conditional)
NAD + (Hydroxymethylphenyl)succinyl-CoA <=> NADH + H+ + Benzoylsuccinyl-CoA (rxn03860; conditional)
CoA + Benzoylsuccinyl-CoA <=> H+ + Succinyl-CoA + Benzoyl-CoA (rxn03867; conditional)
H+ + Succinyl-CoA + Benzylsuccinate <=> Succinate + Benzylsuccinyl-CoA (rxn03868; conditional)
O2 + 2 H+ + Toluol + Reducedferredoxin => H2O + Phenylcarbinol + Oxidizedferredoxin (rxn11959; conditional)
NADH + O2 + H+ + Toluol => NAD + Toluene-cis-dihydrodiol (rxn02539; conditional)
NAD + Toluene-cis-dihydrodiol <=> NADH + H+ + 3-Methylcatechol (rxn02860; conditional)
H2O + NADP + Benzaldehyde <=> NADPH + 2 H+ + Benzoate (rxn01033; conditional)
NADPH + O2 + H+ + Toluol => H2O + NADP + o-Cresol (rxn02540; conditional)
NADPH + O2 + H+ + o-Cresol => H2O + NADP + 3-Methylcatechol (rxn02577; conditional)
NADPH + O2 + H+ + Toluol => H2O + NADP + m-Cresol (rxn02541; conditional)
NADPH + O2 + H+ + m-Cresol => H2O + NADP + 3-Methylcatechol (rxn02545; conditional)
NADP + 3-Hydroxybenzyl alcohol <=> NADPH + H+ + 3-Hydroxybenzaldehyde (rxn02887; conditional)
H2O + NADP + 3-Hydroxybenzaldehyde <=> NADPH + 2 H+ + 3-Hydroxybenzoate (rxn07481; conditional)
H2O + NAD + 3-Hydroxybenzaldehyde <=> NADH + 2 H+ + 3-Hydroxybenzoate (rxn07482; conditional)
Fumarate + Toluol <=> Benzylsuccinate (rxn03877; conditional)
NADH + O2 + H+ + m-Cresol => H2O + NAD + 3-Hydroxybenzyl alcohol (rxn07480; conditional)